A lipid-related gene of Danio rerio (LIPID MAPS Proteome Database).

GO process: phosphatidylinositol phosphorylation (IEA)
Domains: Inositol monophosphatase, Lithium-sensitive; Inositol monophosphatase, conserved site; Inositol monophosphatase, metal-binding site; Inositol_monophosphatase

Name of this entry: impa1, inositol(myo)-1(or 4)-monophosphatase 1 (Danio rerio).